MNXR131571: triacylglycerol lipase

Reaction: 2-aminofluorene (MNXM1100868) + H(+) (MNXM1) + acetate (MNXM26) = 2-acetamidofluorene (MNXM2317) + H2O (WATER)
Mass and charge balanced.
Compounds:
- 2-aminofluorene (MNXM1100868; metacycM:CPD0-2529), C13H11N, charge 0, SMILES NC1=CC=C2C(=C1)CC1=CC=CC=C12
- H(+) (MNXM1; mnx:PROTON), H, charge 1, SMILES [H+]
- acetate (MNXM26; chebi:30089), C2H3O2, charge -1, SMILES CC(=O)[O-]
- 2-acetamidofluorene (MNXM2317; chebi:17356), C15H13NO, charge 0, SMILES CC(=O)NC1=CC2=C(C=C1)C1=C(C=CC=C1)C2
- H2O (WATER; mnx:WATER), H2O, charge 0, SMILES [H]O[H]
EC numbers: 3.1.1.3 (triacylglycerol lipase)

The same reaction in each source database:
- SABIO-RK 12893: H2O + 2-Acetamidofluorene = Acetate + 2-Aminofluorene
